A compound

[Properties]
Formula: C6H9OSR

[Reactions]
(3R)-3-Hydroxyhexanoyl-[acyl-carrier protein] <=> this compound + H2O (R04954, EC 2.3.1.85, 2.3.1.86)
Hexanoyl-[acp] + NAD+ <=> this compound + NADH + H+ (R04955, EC 1.3.1.9, 2.3.1.-)
Hexanoyl-[acp] + NADP+ <=> this compound + NADPH + H+ (R04956, EC 1.3.1.10, 1.3.1.104)

[Pathways]
Fatty acid biosynthesis (map00061)
Metabolic pathways (map01100)
Fatty acid metabolism (map01212)

[Modules]
Fatty acid biosynthesis, elongation (M00083)

[Classification]
Lipids > FA  Fatty acyls > FA07 Fatty esters > FA0706 Fatty acyl ACPs

The compound described above: trans-Hex-2-enoyl-[acp]
KEGG compound C05748
Also called: trans-Hex-2-enoyl-[acyl-carrier protein]; (2E)-Hexenoyl-[acp]

[Comment]
Generic compound in reaction hierarchy

[Cross-references]
PubChem: 8043
LIPIDMAPS: LMFA07060007
